IMP biosynthesis via de novo pathway in Methylobacterium sp. (strain 4-46)

Class: Purine metabolism

Sub-pathway: 5-amino-1-(5-phospho-D-ribosyl)imidazole from N(2)-formyl-N(1)-(5-phospho-D-ribosyl)glycinamide
Step 2 of 2: Phosphoribosylformylglycinamidine cyclo-ligase, gene purM (M446_5164), UniProt B0UKC4, EC 6.3.3.1
  2-formamido-N(1)-(5-O-phospho-beta-D-ribosyl)acetamidine + ATP = 5-amino-1-(5-phospho-beta-D-ribosyl)imidazole + ADP + phosphate + H(+) [RHEA:23032]
  Location: Cytoplasm
  Evidence for the pathway: by sequence model
